CHCHD6: pathway-derived functional interactions
Reactome functional interaction network. Organism: Homo sapiens.

- CHCHD6 is functionally linked, without direction, to [same complex, shared input] APOO, APOOL, CHCHD3, DNAJC11, HSPA9, IMMT, MICOS10, MICOS13, MTX1, MTX2, SAMM50, TMEM11.